Organism: Homo sapiens

Regulation collected from pathway and interaction resources:
1. CDK8 (Cyclin-dependent kinase 8) acts on [this gene product] [HINT, HPRD, PhosphoPoint; PMID 20098423, 25792360, 29568061, 32707033, 14638676, 14983011]
2. FOXP3 (Forkhead box protein P3) regulates transcription of [this gene product] [HTRIdb; PMID 20554955]
3. Binding partners, no direction known: ABL1 [DOMINO, SPIKE; PMID 19290556]; CREBBP [HPRD, Lit-BM-17; PMID 17641689]; LCK [DOMINO, SPIKE; PMID 19290556]; MED1 [HINT, HPRD; PMID 20098423, 25792360, 33961781, 14983011, 17641689]; MED10 [HINT, SPIKE; PMID 14576168, 15175163, 24882805, 33961781, 35271311, 17145710]; MED14 [HINT, IntAct; PMID 24882805, 25792360, 35271311]; MED16 [HINT, IntAct; PMID 24882805, 25792360, 33707221, 33958484, 35271311, 36201575]; MED19 [HINT, SPIKE; PMID 14576168, 15175163, 21729782, 33961781, 35271311, 17145710]; MED23 [HINT, IntAct; PMID 24882805, 25281560, 25792360, 33707221, 33958484, 33961781, 36201575]; MED24 [HINT, IntAct; PMID 24882805, 25792360, 33961781, 35271311]; MED26 [HINT, SPIKE; PMID 15175163, 21729782, 17145710]; MED29 [HINT, SPIKE; PMID 15175163, 33961781, 35271311, 17145710]; MED4 [HINT, SPIKE; PMID 14638676, 25281560, 33961781, 35271311]; MED9 [HINT, HPRD, SPIKE; PMID 14638676, 15175163, 35271311, 17145710]; RARA [HPRD, Lit-BM-17, SPIKE; PMID 17641689]; RXRA [HPRD, IntAct, Lit-BM-17, SPIKE; PMID 17641689]

Intercellular roles and location: intracellular

Target: MED25
Identifier: Q71SY5
Protein name: Mediator of RNA polymerase II transcription subunit 25